Organism: Homo sapiens
Source: CollecTRI2
Regulator class: candidate transcription cofactor
Content: signed links from curated resources and from text mining of abstracts (ExTRI2); counts in brackets are statements of an increase or a decrease

Activated targets (8):
- CASP3 (caspase 3): ExTRI2; PMID 35116265
- FGF21 (fibroblast growth factor 21): ExTRI2; PMID 23590285
- LATS2 (large tumor suppressor kinase 2): ExTRI2; PMID 30582455
- MAP3K10 (mitogen-activated protein kinase kinase kinase 10): ExTRI2; PMID 30565138
- MST1 (macrophage stimulating 1): ExTRI2 (2 up, 0 down); PMID 20080689, 30582455
- PPARG (peroxisome proliferator activated receptor gamma): ExTRI2 (5 up, 0 down); PMID 22292086, 25785583
- RUNX3 (RUNX family transcription factor 3): ExTRI2; PMID 21678419
- STK3 (serine/threonine kinase 3): ExTRI2 (2 up, 0 down); PMID 20080689, 17379520

Repressed targets (15):
- YAP1 (Yes1 associated transcriptional regulator): ExTRI2 (1 up, 7 down); PMID 35864957, 30327349, 26241672, 22185343, 21163252, 26913567, 30266805, 32697358 and 1 more
- AKT1 (AKT serine/threonine kinase 1): ExTRI2 (1 up, 2 down); PMID 30944303, 33476574
- MYC (MYC proto-oncogene, bHLH transcription factor): ExTRI2; PMID 36780463
- BGLAP (bone gamma-carboxyglutamate protein): ExTRI2; PMID 30910359
- PAX7 (paired box 7): ExTRI2; PMID 33529408
- IRS2 (insulin receptor substrate 2): ExTRI2 (0 up, 2 down); PMID 29699606, 29400692
- RUNX2 (RUNX family transcription factor 2): ExTRI2 (0 up, 2 down); PMID 30910359
- CTNNB1 (catenin beta 1): ExTRI2; PMID 27550469
- GLI1 (GLI family zinc finger 1): ExTRI2 (1 up, 1 down); PMID 27661123, 34017421
- HIF1A (hypoxia inducible factor 1 subunit alpha): ExTRI2; PMID 33218358
- E2F1 (E2F transcription factor 1): ExTRI2; PMID 36780463
- TGFB1 (transforming growth factor beta 1): ExTRI2; PMID 27550469
- FOXM1 (forkhead box M1): ExTRI2; PMID 36780463
- STAT3 (signal transducer and activator of transcription 3): ExTRI2 (0 up, 2 down); PMID 28320873
- PECAM1 (platelet and endothelial cell adhesion molecule 1): ExTRI2; PMID 33529408

Regulator: SAV1 (salvador family WW domain containing protein 1)
